ZHX2: innate immunity interactions
Curated in InnateDB. Organism: Homo sapiens.

- APP interacts with ZHX2 (physical association). protein array, PMID 21832049